Organism: Homo sapiens

Complexes listed under this subunit:
- [this subunit] x2 [PDB; PDB:2wc8, PDB:1e8a, PDB:2wcf, PDB:2wce, PDB:1odb, PDB:2wcb, PDB:1gqm, PDB:2m9g]

Subunit: S100A12